UDP-sugar Biosynthesis

ModelSEED biochemistry holds 82 reactions in this class.

Broader classes: Sugar Nucleotide Biosynthesis; Sugar Biosynthesis; Carbohydrate Biosynthesis

Narrower classes: UDP-N-acetyl-D-galactosamine Biosynthesis; UDP-N-acetyl-D-glucosamine Biosynthesis

Pathways whose reactions all fall in this class (30):
- D-sorbitol biosynthesis I (3 reactions)
- superpathway of UDP-glucose-derived O-antigen building blocks biosynthesis (12 reactions)
- superpathway of UDP-N-acetylglucosamine-derived O-antigen building blocks biosynthesis (31 reactions)
- UDP-α-D-galactofuranose biosynthesis (5 reactions)
- UDP-α-D-galactose biosynthesis (3 reactions)
- UDP-α-D-galacturonate biosynthesis I (from UDP-D-glucuronate) (1 reactions)
- UDP-α-D-galacturonate biosynthesis II (from D-galacturonate) (2 reactions)
- UDP-α-D-glucose biosynthesis I (4 reactions)
- UDP-α-D-glucuronate biosynthesis (from myo-inositol) (7 reactions)
- UDP-α-D-glucuronate biosynthesis (from UDP-glucose) (2 reactions)
- UDP-α-D-xylose biosynthesis (3 reactions)
- UDP-β-L-arabinose biosynthesis I (from UDP-α-D-xylose) (2 reactions)
- UDP-β-L-arabinose biosynthesis II (from β-L-arabinose) (6 reactions)
- UDP-β-L-rhamnose biosynthesis (4 reactions)
- UDP-2,3-diacetamido-2,3-dideoxy-α-D-mannuronate biosynthesis (5 reactions)
- UDP-D-apiose biosynthesis (from UDP-D-glucuronate) (1 reactions)
- UDP-N,N'-diacetylbacillosamine biosynthesis (4 reactions)
- UDP-N-acetyl-α-D-fucosamine biosynthesis (3 reactions)
- UDP-N-acetyl-α-D-galactosaminuronate biosynthesis (2 reactions)
- UDP-N-acetyl-α-D-mannosaminouronate biosynthesis (2 reactions)
- UDP-N-acetyl-α-D-quinovosamine biosynthesis (3 reactions)
- UDP-N-acetyl-β-L-fucosamine biosynthesis (4 reactions)
- UDP-N-acetyl-β-L-quinovosamine biosynthesis (4 reactions)
- UDP-N-acetyl-D-galactosamine biosynthesis I (2 reactions)
- UDP-N-acetyl-D-galactosamine biosynthesis II (15 reactions)
- UDP-N-acetyl-D-galactosamine biosynthesis III (8 reactions)
- UDP-N-acetyl-D-glucosamine biosynthesis I (9 reactions)
- UDP-N-acetyl-D-glucosamine biosynthesis II (12 reactions)
- UDP-sugars interconversion (14 reactions)
- UDP-yelosamine biosynthesis (4 reactions)